Reaction: 3-methyl-2-oxopentanoate + L-phenylalanine = L-isoleucine + 3-phenylpyruvate
Mass and charge balanced.

The same reaction in each source database:
- BiGG: L-Isoleucine + Phenylpyruvate = (S)-3-Methyl-2-oxopentanoate + L-Phenylalanine

Names: Aromatic amino acid aminotransferase phenylalanine

Source identifiers: BiGG araphe2
MetaNetX MNXR198553
